Organism: Escherichia coli K-12 MG1655
General function: Involved in oxidoreductase activity
Specific function: Iron-sulfur subunit of the xanthine dehydrogenase complex

Pathways:
adenosine nucleotides degradation (PW002091)

Metabolites:
Hydrogen ion; Hypoxanthine; NAD; NADH; Uric acid; Water; Xanthine

Gene Ontology:
Function: binding; catalytic activity; cation binding; electron carrier activity; ion binding; iron-sulfur cluster binding; metal cluster binding; metal ion binding; oxidoreductase activity
Process: metabolic process; oxidation reduction

References:
PMID 9278503, PMID 16738553, PMID 10986234

Protein: Xanthine dehydrogenase iron-sulfur-binding subunit (xdhC, b2868, UniProt Q46801)